MNXR189337: Cob(I)alamin exchange

Reaction: Cbl [side 1] = Cbl [side 2]
Mass and charge balanced. Transport between compartments.

The same reaction in each source database:
- BiGG EX_cbl1_e (Cob(I)alamin exchange): Cob(I)alamin [model boundary] = Cob(I)alamin [extracellular]
- ModelSEED rxn28561 (RXN0-2121.ce; RXN0-1565.cp): Cbl [outside] = Cbl [inside]
- ModelSEED rxn28562 (RXN0-1565.cp; RXN0-2121.ce): Cbl [outside] = Cbl [inside]
